Organism: Escherichia coli O8 (strain IAI1)

Sub-pathway: putrescine from agmatine
Step 1 of 1: Agmatinase, gene speB (ECIAI1_3069), UniProt B7LYW6, EC 3.5.3.11
  agmatine + H2O = urea + putrescine [RHEA:13929]
  Cofactors: Mn(2+)
  Function: Catalyzes the formation of putrescine from agmatine.
  Evidence for the pathway: by sequence model

Pathway: putrescine biosynthesis via agmatine pathway (amine and polyamine biosynthesis) in Escherichia coli O8 (strain IAI1).
